Pathway figure: Synthesis of Morphinan Alkaloids in Saccharomyces cerevisiae
Paper: Synthesis of Morphinan Alkaloids in Saccharomyces cerevisiae . Elena Fossati, et al. PLoS One. 2015;10(4):e0124459. PMC4408053, F1

Caption: The pathway is divided in two blocks of sequential enzymes all from P. somniferum. The thebaine block includes the enzymes involved in the synthesis of thebaine from (R)-reticuline: PsSAS, salutaridine synthase; PsCPR, cytochrome P450 reductase; PsSAR, salutaridinol reductase; PsSAT, salutaridinol acetyltransferase. The morphine block is composed of enzymes involved in the synthesis of morphine from thebaine: PsT6ODM, thebaine 6-O-demethylase; PsCOR, codeinone reductase; PsCODM, codeine-O-demethylase. Boxed text identifies intermediates used as feeding substrates to test for functional expression of the assembled pathways in yeast.
